RGS17: innate immunity interactions
Curated in InnateDB. Organism: Homo sapiens.

AQP1 interacts with RGS17 (physical association). two hybrid, PMID 25416956
EGR1 interacts with RGS17 (physical association; RGS17 dna). chromatin immunoprecipitation assay, lymphocyte, chronic myeloid leukemia cell line, PMID 20690147